Pathway figure: BTC-stimulated IL-8 production and bio-behaviors of lung cancer cells
Paper: Regulatory mechanisms of betacellulin in CXCL8 production from lung cancer cells. Lin Shi, et al. J Transl Med. 2014;12:70-70. PMC3995556, Figure 9
Automatic matches of the figure's words to Homo sapiens gene names (unchecked): BTC, EGFR, GRB2, MTOR, ELK1

Caption: Proposed mechanism of BTC-stimulated IL-8 production and bio-behaviors of lung cancer cells. BTC could directly stimulate IL-8 production and bio-behaviors of lung cancer cells through the activation of EGFR, PI3K/Akt, and Erk signal pathway, then lead to the recruitment of inflammatory cells in the cancer tissue and the formation of inflammatory microenvironment. This has been highlighted as an important factor responsible for the sensitivity of human lung cancer to therapies and prognosis of patients.
